Reaction: 2-Phospho-D-glycerate + H2O <-> Phosphate + D-Glycerate (SABIO-RK)
KEGG Reaction: R01748
MetaNetX Reaction: MNXR107152
Rhea Reaction: 21156
MetaCyc Reaction: PHOSPHOGLYCERATE-PHOSPHATASE-RXN

Lupinus luteus: acid phosphatase (EC 3.1.3.2). Source: Purification and characterization of acid phosphatase from yellow lupin (Lupinus luteus) seeds (PMID 9300805).
  H2O + 2-Phospho-D-glycerate => Phosphate + D-Glycerate; tissue seed; rate law Michaelis-Menten; recombinant; pH 5.4, 30 °C; Vmax/Km(2-Phospho-D-glycerate) 46.2 katal M^-1 g^-1, Km(2-Phospho-D-glycerate) 0.00069 ± 8e-05 M, Vmax 0.03188 ± 0.00105 katal g^-1